Operon: aroP
Organism: Escherichia coli K-12 MG1655
Source: RegulonDB 14.5
Location: 120178-121551, reverse strand
Promoter sequences: the transcription start is the capital letter

Genes in order:
1. aroP (b0112): aromatic amino acid:H+ symporter AroP

Transcription units:
- aroP, from promoter aroPp1 (sigma70), start -120 from aroP, sequence ttcaaccatgcataaagcgggtgcattcgctgccgcataccattattcttgatctgacggAagtctttttgtaacaattca; activated by Cra; repressed by TyrR-L-tyrosine; ends at a mapped terminator. Strong evidence, PMID 2408019, 3025182, 9209034, 9765583.
- aroP, from promoter aroPp2 (sigma70), start -99 from aroP, sequence tgcattcgctgccgcataccattattcttgatctgacggaagtctttttgtaacaattcaAacttctttgatgtaaacaaa; activated by Cra; repressed by TyrR-L-tyrosine; ends at a mapped terminator. Strong evidence, PMID 2408019, 9209034, 3025182, 10515932.
